Reaction: typhasterol (MNXM479117) + H2O (WATER) = 6-deoxotyphasterol (MNXM732428) + O2 (MNXM735438)
Mass and charge balanced.
Compounds:
- typhasterol (MNXM479117; chebi:27173), C28H48O4, charge 0, SMILES CC(C)[C@H](C)[C@@H](O)[C@H](O)[C@@H](C)[C@H]1CC[C@H]2[C@@H]3CC(=O)[C@H]4C[C@H](O)CC[C@]4(C)[C@H]3CC[C@]12C
- H2O (WATER; mnx:WATER), H2O, charge 0, SMILES [H]O[H]
- 6-deoxotyphasterol (MNXM732428; chebi:20717), C28H50O3, charge 0, SMILES CC(C)[C@H](C)[C@@H](O)[C@H](O)[C@@H](C)[C@H]1CC[C@H]2[C@@H]3CC[C@H]4C[C@H](O)CC[C@]4(C)[C@H]3CC[C@]12C
- O2 (MNXM735438; chebi:15379), O2, charge 0, SMILES O=O

The same reaction in each source database:
- ModelSEED: O2 + 6-Deoxotyphasterol = H2O + Typhasterol

Names: 6-Deoxotyphasterol:brassinosteroid C6-oxidase; R07458; RXN-4241; reac_749
EC numbers: 1.14.-.-
Source identifiers: ModelSEED rxn07290, ModelSEED rxn30826
MetaNetX MNXR135555
